ginsenoside Rb3 (cpd32765) in ModelSEED biochemistry

formula C53H90O22, charge 0, mass 1079.281; SMILES CC(C)=CCCC(C)(O[C@@H]1O[C@H](CO[C@@H]2OC[C@@H](O)[C@H](O)[C@H]2O)[C@@H](O)[C@H](O)[C@H]1O)[C@H]1CC[C@]2(C)[C@@H]1[C@H](O)C[C@@H]1[C@@]3(C)CC[C@H](O[C@@H]4O[C@H](CO)[C@@H](O)[C@H](O)[C@H]4O[C@@H]4O[C@H](CO)[C@@H](O)[C@H](O)[C@H]4O)C(C)(C)[C@@H]3CC[C@]12C; InChIKey NODILNFGTFIURN-USYOXQFSSA-N

Synonyms: 3beta-[beta-D-glucopyranosyl-(1->2)-beta-D glucopyranosyloxy]-20-[beta-D-xylopyranosyl-(1->2)-beta-D glucopyranosyloxy]dammar-24-en-12beta-ol

MetaCyc CPD-15453

Consumed in:
- H2O + ginsenoside Rb3 <=> Xylose + ginsenoside Rd (rxn41120, EC 3.2.1.195)
- H2O + ginsenoside Rb3 => D-Glucose + ginsenoside C-Mx1 (rxn43941)
- 2 H2O + ginsenoside Rb3 => 2 D-Glucose + ginsenoside Mx (rxn46553)
- 2 H2O + ginsenoside Rb3 <=> D-Glucose + Xylose + ginsenoside F2 (rxn48257)